Organism: Homo sapiens

Regulation collected from pathway and interaction resources:
MAP3K1 (Mitogen-activated protein kinase kinase kinase 1) acts on [this gene product] [PhosphoPoint, SPIKE; PMID 14743216, 17145710]
MAP3K3 (Mitogen-activated protein kinase kinase kinase 3) acts on [this gene product] [PhosphoPoint, SPIKE; PMID 14743216, 17145710]
ATM (Serine-protein kinase ATM) acts on [this gene product] [SPIKE; PMID 17525332]
NUMA1 (Nuclear mitotic apparatus protein 1) activates [this gene product] [SIGNOR; PMID 11956313]
E2F4 (Transcription factor E2F4) regulates transcription of [this gene product] [HTRIdb; PMID 17531812]
Small molecules without a cited paper, each acts on [this gene product]: 10629256, 11354606, 13342, 138911098, 148124, 249332, 36314, 5311, 5311497, 5978, 6445540, 9854073 [CancerDrugsDB]

Intercellular roles and location: ecm, intracellular

Target: TUBB6
Identifier: Q9BUF5
Protein name: Tubulin beta-6 chain